MNXR116792: nitrate-inducible formate dehydrogenase

Reaction: CO2 (MNXM13) + an electron-transfer quinol (MNXM162252) = H(+) (MNXM1) + an electron-transfer quinone (MNXM2824) + formate (MNXM39)
Mass and charge balanced.
EC numbers: 1.1.5.6 (Transferred entry: 1.17.5.3); 1.17.5.3 (formate dehydrogenase-N)

The same reaction in each source database:
- MetaCyc RXN-11237: formate + an electron-transfer quinone + H+ => CO2 + an electron-transfer quinol
- ModelSEED rxn21537 (nitrate-inducible formate dehydrogenase; FDH-N; Fdh-N; FdnGHI; RXN-11237.c; formate dehydrogenase N; formate dehydrogenase-N; formate:quinone oxidoreductase; nitrate inducible Fdn; nitrate inducible formate dehydrogenase): Formate + H+ + ETR-Quinones = CO2 + ETR-Quinols
